Ortholog: Acinetobacter phage putative DNA exonuclease
KEGG ortholog K27337

## Functional classification
- KEGG Orthology (KO) > Not Included in Pathway or Brite > Unclassified: genetic information processing > Viral proteins
